A drug

[Properties]
Formula: C13H22N6
Exact mass: 262.1906
Mol weight: 262.35

[Efficacy]
Antipsoriatic

[Targets]
HRH4

[Pathways of the targets]
Neuroactive ligand-receptor interaction (hsa04080)

This drug is Adriforant (USAN/INN).
KEGG drug D11819

[Classification]
Target-based classification of drugs > G Protein-coupled receptors > Rhodopsin family > Histamine > HRH4

[Comment]
Treatment of psoriasis and atopic dermatitis

[Cross-references]
CAS: 943057-12-3
PubChem: 405226684
